Pathway figure: Microbial metabolism of phenylalanine and tyrosine emerges as a key pathway in healthy individuals
Paper: A gut microbiome-kidney-heart axis predictive of future cardiovascular diseases. Kanta Chechi, et al. Nat Commun. 2026;17(NA). PMC13079829, F3

Caption: a Heatmap representing associations among metabolome and clinical phenotypes restricted to the metabolites exhibiting FDR < 0.1 for circulating proANP levels in the MetaCardis healthy individuals (n = 254–274; exact sample sizes are given as Source data file; multiple linear regression adjusted for demographics; multiple testing correction using BH criteria, + represents FDR < 0.1). b 3-D plot representing top 50 robustly predicted metabolites (goodness-of-prediction, q2) from multivariate CA-PLS models using gut microbiome taxonomic and functional features (i.e., MGS, GMM and KEGG pathways) as predictors and demographics (i.e., age, sex and country) as covariates in the MetaCardis healthy individuals (Supplementary Data 10) where point size represents maximum q2 of all models and colour green represents the metabolites derived from phenylalanine and tyrosine metabolism versus the rest as brown. Key metabolites derived from microbial metabolism of phenylalanine and tyrosine labelled here were among the top metabolites that were explained and predicted by these models, which were built using five-fold cross-validations and 1000 Monte Carlo-based permutations. Metabolome was filtered for metabolites passing q2 > 0 and FDR < 0.1 for each model (i.e., MGS, GMM and KEGG pathways) before identifying top 50 metabolites per category. c Overview of microbial (red) and host (green) metabolism of key metabolites derived from aromatic amino acids, phenylalanine and tyrosine investigated further in this study. Source data are provided as a Source Data file. CA-PLSq2, proportion of variance predicted (goodness of prediction) by covariate-adjusted partial least square regression models; MGS metagenomic species, GMM gut metabolic modules, proANP pro-atrial natriuretic peptide, ALT alanine aminotransferase, ASAT aspartate aminotransferase, GGT gamma-glutamyl transferase, HbA1c glycated haemoglobin, BP blood pressure, BMI body mass index, LDL-C low-density lipoprotein cholesterol, HDL-C high-density lipoprotein cholesterol, eGFR estimated glomerular filtration rate
